EC 1.1.1.50: 3alpha-hydroxysteroid 3-dehydrogenase (Si-specific) (BRENDA) (part 4 of 9)

Inhibitors (-):
- no inhibition by oxazolam and oxazepam, benzodiazepams inhibit competitive versus the steroid substrates; Homo sapiens [Usami 2002]
- no inhibition by the bile acid 5beta-cholanic acid-3alpha,7alpha-diol; Homo sapiens [Steckelbroeck 2006]
- not inhibitory: phenobarbital, pyrazole; Rattus norvegicus [Ikeda 1984]
- product inhibition; Mus musculus, Comamonas testosteroni [Hara 1988, Skalhegg 1975]
- steroids; Rattus norvegicus [Hastings 1981]
- 1-Methylpyrrole acetic acid; Rattus norvegicus [Penning 1985]
- 11beta,17alpha,21-trihydroxy-4-pregnen-3,20-dione; Mus musculus [Hara 1988]
- 11beta,21-dihydroxy-4-pregnen-3,20-dione; Mus musculus [Hara 1988]
- 17,21-Dihydroxy-5alpha-pregnan-3,20-dione; Canis lupus familiaris [Jacobi 1977]
- 17alpha,21-Dihydroxy-1,4-pregnadien-3,11,20-trione; Mus musculus [Hara 1988]
- 17alpha,21-dihydroxy-4-pregnen-3,11,20-trione; Mus musculus [Hara 1988]
- 17alpha-Hydroxy-4-androsten-3-one; Mus musculus [Hara 1988]
- 17alpha-hydroxy-4-pregnen-3,20-dione; Mus musculus [Hara 1988]
- 17alpha-Methyl-5alpha-dihydrotestosterone; Canis lupus familiaris [Jacobi 1977]
- 17alpha-methyltestosterone (competitive inhibition); Bos taurus [Nanjo 1992]
- 17beta-hydroxy-4-androsten-3-one; Mus musculus [Hara 1988]
- 21-Hydroxy-5alpha-pregnan-3,20-dione; Canis lupus familiaris [Jacobi 1977]
- 2alpha-Bromo-17beta-hydroxy-5alpha-androstan-3-one; Mus musculus, Canis lupus familiaris [Hara 1988, Jacobi 1977]
- 2alpha-Bromo-5alpha-androstan-3,17-dione; Canis lupus familiaris [Jacobi 1977]
- 2alpha-Cyano-17beta-methoxy-4-androsten-3-one; Canis lupus familiaris [Jacobi 1977]
- 2alpha-Cyano-17beta-methoxy-5alpha-androstan-3-one; Canis lupus familiaris [Jacobi 1977]
- 2alpha-Cyano-5alpha-dihydrotestosterone; Canis lupus familiaris [Jacobi 1977]
- 2alpha-Fluoro-5alpha-androstan-3,17-dione; Canis lupus familiaris [Jacobi 1977]
- 2alpha-Iodo-5alpha-androstan-3,17-dione; Canis lupus familiaris [Jacobi 1977]
- 4-androsten-3,17-dione; Mus musculus [Hara 1988]
- 4-Aza-4-methyl-5alpha-pregnane-3,20-dione (only slight inhibition); Rattus norvegicus [Bertics 1984]
- 4-pregnen-3,20-dione; Mus musculus [Hara 1988]
- 5,5'-dithiobis(2-nitrobenzoic acid); Bos taurus [Nanjo 1992]
- 5alpha-Androstan-3,16-dione; Canis lupus familiaris [Jacobi 1977]
- 5alpha-androstan-3,17-dione; Canis lupus familiaris [Jacobi 1977]
- 5alpha-Androstan-3-one; Canis lupus familiaris [Jacobi 1977]
- 5alpha-Dihydrotestosterone hemisuccinate; Canis lupus familiaris [Jacobi 1977]
- 5alpha-pregnan-3,20-dione; Canis lupus familiaris [Jacobi 1977]
- 5beta-dihydrotestosterone; Canis lupus familiaris [Jacobi 1977]
- 5beta-pregnan-3,20-dione; Canis lupus familiaris [Jacobi 1977]
- 6alpha-Methylprednisolone; Mus musculus [Hara 1988]
- 9-(phenylcarbonyl)-2,3,6,7-tetrahydro-1H,5H,11H-pyrano[2,3-f]pyrido[3,2,1-ij]quinolin-11-one (competitive); Homo sapiens [Yee 2006]
- acetaminophen; Rattus norvegicus [Penning 1985]
- apigenin (competitive inhibition with the substrate 5alpha-dihydrotestosterone, uncompetitively inhibition with the cofactor NADPH. Significantly inhibits rat AKR1C9 at 0.1 mM; competitive inhibition with the substrate 5alpha-dihydrotestosterone, uncompetitively inhibition with the cofactor NADPH. Significantly inhibits rat AKR1C9 at 0.1 mM. Apigenin is a potent inhibitor of rat AKR1C9, thereby controlling the rate of neurosteroid biosynthesis); Rattus norvegicus [Wu 2017]
- arylpropionic acid; Rattus norvegicus [Penning 1985]
- Bethamethasone; Mus musculus [Hara 1988]
- bromazepam (competitive inhibition of isozymes AKR1C1, AKR1C4, and AKR1C2); Homo sapiens [Usami 2002]
- Ca2+; Pseudomonas aeruginosa [Chen 2015]
- celecoxib (synthetic, nonsteroidal anti-inflammatory inhibitor, in vivo IC50: 0.050 mM in fluorometric assay, in vitro IC50: 0.050 mM in fluorometric assay); Homo sapiens [Yee 2006]
- cholic acid (complete inhibition); Rattus norvegicus [Stolz 1987]
- cloxazolam (potent and specific, competitive inhibition of isozymes AKR1C1, AKR1C4, and AKR1C2); Homo sapiens [Usami 2002]
- CO2; Pseudomonas aeruginosa [Chen 2015]
- Cu2+ (67% inhibition at 0.5 mM); Pseudomonas aeruginosa [Chen 2015]
- deoxycorticosterone; Mus musculus [Hara 1988]
- dexamethasone; Mus musculus, Homo sapiens [Hara 1988, Iyer 1992]
- dexamethasone 21-acetate; Homo sapiens [Iyer 1992]
- dexamethasone 21-hemisuccinate; Homo sapiens [Iyer 1992]
- diazepam (competitive inhibition of isozymes AKR1C1, AKR1C4, and AKR1C2); Homo sapiens [Usami 2002]
- Dienstrol; Mus musculus [Hara 1988]
- estazolam (competitive inhibition of isozymes AKR1C1, AKR1C4, and AKR1C2); Homo sapiens [Usami 2002]
- ethacrynate; Bos taurus [Nanjo 1992]
- ethynylestradiol (competitive inhibition); Bos taurus [Nanjo 1992]
- Fenamates; Rattus norvegicus [Penning 1985]
- Flufenamic acid (a nonsteroidalanti-inflammatory drug, IC50: 1.084 mM); Homo sapiens [Steckelbroeck 2006]
- Flufenamic acid (nonsteroidal anti-inflammatory drug, inhibits all 4 isozymes, binding mode); Homo sapiens [Steckelbroeck 2004a]
- Flufenamic acid (synthetic, nonsteroidal anti-inflammatory inhibitor, in vivo IC50: 0.0040 mM in fluorometric assay, in vitro IC50: 0.00031 mM in fluorometric assay); Homo sapiens [Yee 2006]
- flunitrazepam (competitive inhibition of isozymes AKR1C1 and AKR1C2); Homo sapiens [Usami 2002]
- fluoxetine (allosteric interaction); Homo sapiens [Jin 2001]
- heavy metal ions; Pseudomonas putida [Uwajima 1979]
- Hexestrol; Mus musculus [Hara 1988]
- Hg2+; Mus musculus [Hara 1988]
- Ibuprofen (synthetic, nonsteroidal anti-inflammatory inhibitor, in vivo IC50: 0.017 mM in fluorometric assay, in vitro IC50: 0.009 mM in fluorometric assay); Homo sapiens [Yee 2006]
- indomethacin; Rattus norvegicus, Mus musculus, Bos taurus [Penning 1985, Hara 1988, Nanjo 1992]
- indomethacin (not); Rattus norvegicus [Boutin 1986]
- Ketamine (inhibition of AKR1C17); Rattus norvegicus [Sanai 2007]
- medazepam (competitive inhibition of isozymes AKR1C1, AKR1C4, and AKR1C2); Homo sapiens [Usami 2002]
- Medroxyprogesterone acetate; Rattus norvegicus, Mus musculus [Penning 1985, Hara 1988]
- megestrol (competitive inhibition); Bos taurus [Nanjo 1992]
- Mg2+ (strong inhibition of oxidation of 3alpha-hydroxysteroids); Digitalis lanata [Stuhlemmer 1996]
- NADH; Comamonas testosteroni [Chang 2009, Chang 2010]
- NADPH (strong inhibition of 3alpha-androstanediol oxidation); Homo sapiens [Rizner 2003]
- NADPH (strongly inhibits the 3alpha-hydroxysteroid oxidase activity); Homo sapiens [Steckelbroeck 2004a]
- NADPH (strongly inhibits the oxidation of 3-hydroxymetabolites in vivo and in vitro, determining the role of enzymes as 3-ketosteroid reductases in vivo, no inhibition of tibolone reduction in vitro, overview); Homo sapiens [Steckelbroeck 2004b]
- NADPH (strongly inhibits the oxidation of 3-hydroxymetabolites in vivo and in vitro, determining the role of enzymes as 3-ketosteroid reductases in vivo, overview); Homo sapiens [Penning 2004]
- naproxen (synthetic, nonsteroidal anti-inflammatory inhibitor, in vivo IC50: 0.0094 mM in fluorometric assay, 0.016 mM in radiometric assay, in vitro IC50: 0.0027 mM in fluorometric assay); Homo sapiens [Yee 2006]
- nitrazepam (competitive inhibition of isozymes AKR1C1, AKR1C4, and AKR1C2); Homo sapiens [Usami 2002]
- Norethindrone; Rattus norvegicus [Penning 1985]
- p-chloromercuribenzoate; Pseudomonas putida, Rattus norvegicus [Uwajima 1979, Ikeda 1984]
- Phenolphthalein (AKR1C4-selective inhibitor, in vitro and in vivo inhibition, IC50: 0.0004 mM); Homo sapiens [Steckelbroeck 2006]
- Prednisolone; Mus musculus [Hara 1988]
- progesterone; Rattus norvegicus [Penning 1985]
- prostaglandin A1; Mus musculus [Hara 1988]
- Prostaglandin D2; Mus musculus [Hara 1988]
- prostaglandin E2; Mus musculus [Hara 1988]
- prostaglandin F2alpha; Mus musculus [Hara 1988]
- Salicylates; Rattus norvegicus [Penning 1985]
- Stilbestrol; Mus musculus [Hara 1988]
- sulfhydryl oxidizing reagents; Bos taurus [Nanjo 1992]
- tert-butyl-4-hydroxyanisole (a mixture of two isomers of tert-butyl-4-hydroxyanisole. Competitive inhibitor); Rattus norvegicus [Guo 2017]
- testosterone (at concentration 0.001 mM 75% inhibition); Homo sapiens [Iyer 1992]
- tibolone (strong substrate inhibition of isozyme AKR1C2); Homo sapiens [Steckelbroeck 2004b]
- Triamcinolone; Mus musculus [Hara 1988]
- ursodeoxycholate; Homo sapiens, Rattus norvegicus [Penning 2003]
- ursodeoxycholate (forward reaction: competitive against 5alpha-dihydroprogesteroneand noncompetitive against NADPH, reverse reaction: competitive against allopregnanolone and noncompetitive against NADP+); Homo sapiens [Trauger 2002]
- ursodeoxycholate (natural inhibitor, in vivo IC50: 0.00024 mM in fluorometric assay, 0.00014 mM in radiometric assay, in vitro IC50: 0.000049 mM in fluorometric assay); Homo sapiens [Yee 2006]
- Zomepirac; Mus musculus [Hara 1988]

Ki:
- inhibition kinetics; Homo sapiens [Trauger 2002]
- inhibition kinetics, overview; Rattus norvegicus [Sanai 2007]
- inhibition specificity of benzodiazepams for the 3 isozymes AKR1C1, AKR1C2, and AKR1C4; Homo sapiens [Usami 2002]
- 0.000027 mM for ursodeoxycholate (pH 7.0, 25°C, versus allopregnanolone); Homo sapiens [Trauger 2002]
- 0.000086 mM for ursodeoxycholate (pH 7.0, 25°C, versus NADP+); Homo sapiens [Trauger 2002]
- 0.00021 mM for ursodeoxycholate (pH 7.0, 25°C, versus 5alpha-dihydroprogesterone); Homo sapiens [Trauger 2002]
- 0.0003 mM for diazepam (pH 7.0, 25°C, isozyme AKR1C2); Homo sapiens [Usami 2002]
- 0.00055 mM for ursodeoxycholate (pH 7.0, 25°C, versus NADPH); Homo sapiens [Trauger 2002]
- 0.0008 mM for estazolam (pH 7.0, 25°C, isozyme AKR1C1); Homo sapiens [Usami 2002]
- 0.001 mM for estazolam (pH 7.0, 25°C, isozyme AKR1C2); Homo sapiens [Usami 2002]
- 0.0011 mM for medazepam (pH 7.0, 25°C, isozyme AKR1C1); Homo sapiens [Usami 2002]
- 0.0014 mM for diazepam (pH 7.0, 25°C, isozyme AKR1C4); Homo sapiens [Usami 2002]
- 0.0029 mM for diazepam (pH 7.0, 25°C, isozyme AKR1C1); Homo sapiens [Usami 2002]
- 0.0034 mM for NADH (wild-type, pH 7.5, 25°C); Comamonas testosteroni [Chang 2009]
- 0.0034 mM for NADH (wild-type, pH 7.5, 25°C, steady-state kinetic study); Comamonas testosteroni [Chang 2010]
- 0.004 mM for NADH (mutant Y155F, pH 7.5, 25°C, steady-state kinetic study); Comamonas testosteroni [Chang 2010]
- 0.0057 mM for NADH (mutant Y155F, pH 7.5, 25°C, product inhibition study); Comamonas testosteroni [Chang 2010]
- 0.006 mM for NADH (mutant S114A, pH 7.5, 25°C); Comamonas testosteroni [Chang 2009]
- 0.006 mM for NADH (wild-type, pH 7.5, 25°C, product inhibition study); Comamonas testosteroni [Chang 2010]
- 0.0086 mM for medazepam (pH 7.0, 25°C, isozyme AKR1C2); Homo sapiens [Usami 2002]
- 0.01 mM for NADH (mutant N86A, pH 7.5, 25°C, steady-state kinetic study); Comamonas testosteroni [Chang 2010]
- 0.011 mM for nitrazepam (pH 7.0, 25°C, isozyme AKR1C1); Homo sapiens [Usami 2002]
- 0.027 mM for nitrazepam (pH 7.0, 25°C, isozyme AKR1C2); Homo sapiens [Usami 2002]
- 0.033 mM for NADH (mutant N86A, pH 7.5, 25°C, product inhibition study); Comamonas testosteroni [Chang 2010]
- 0.161 mM for NADH (mutant K159A, pH 7.5, 25°C, product inhibition study); Comamonas testosteroni [Chang 2010]
- 0.585 mM for NADH (mutant K159A, pH 7.5, 25°C, steady-state kinetic study); Comamonas testosteroni [Chang 2010]

IC50:
- 0.000049 mM for ursodeoxycholate (natural inhibitor, in vivo IC50: 0.00024 mM in fluorometric assay, 0.00014 mM in radiometric assay, in vitro IC50: 0.000049 mM in fluorometric assay); Homo sapiens [Yee 2006]
- 0.00031 mM for Flufenamic acid (synthetic, nonsteroidal anti-inflammatory inhibitor, in vivo IC50: 0.0040 mM in fluorometric assay, in vitro IC50: 0.00031 mM in fluorometric assay); Homo sapiens [Yee 2006]
- 0.0004 mM for Phenolphthalein (AKR1C4-selective inhibitor, in vitro and in vivo inhibition, IC50: 0.0004 mM); Homo sapiens [Steckelbroeck 2006]
- 0.000891 mM for apigenin (37°C, pH 7.2); Rattus norvegicus [Wu 2017]
- 0.0027 mM for naproxen (synthetic, nonsteroidal anti-inflammatory inhibitor, in vivo IC50: 0.0094 mM in fluorometric assay, 0.016 mM in radiometric assay, in vitro IC50: 0.0027 mM in fluorometric assay); Homo sapiens [Yee 2006]
- 0.0034 mM for NADH (wild-type, pH 7.5, 25°C); Comamonas testosteroni [Chang 2010]
- 0.004 mM for NADH (mutant Y155F, pH 7.5, 25°C); Comamonas testosteroni [Chang 2010]
- 0.0058 mM for tert-butyl-4-hydroxyanisole (37°C, pH not specified in the publication); Rattus norvegicus [Guo 2017]
- 0.009 mM for Ibuprofen (synthetic, nonsteroidal anti-inflammatory inhibitor, in vivo IC50: 0.017 mM in fluorometric assay, in vitro IC50: 0.009 mM in fluorometric assay); Homo sapiens [Yee 2006]
- 0.01 mM for NADH (mutant N86A, pH 7.5, 25°C); Comamonas testosteroni [Chang 2010]
- 0.05 mM for celecoxib (synthetic, nonsteroidal anti-inflammatory inhibitor, in vivo IC50: 0.050 mM in fluorometric assay, in vitro IC50: 0.050 mM in fluorometric assay); Homo sapiens [Yee 2006]
- 0.585 mM for NADH (mutant K159A, pH 7.5, 25°C); Comamonas testosteroni [Chang 2010]
- 1.084 mM for Flufenamic acid (a nonsteroidalanti-inflammatory drug, IC50: 1.084 mM); Homo sapiens [Steckelbroeck 2006]

KM:
- cofactor binding kinetics; Homo sapiens [Jin 2003]
- cofactor kinetics of wild-type and mutant enzymes, overview; Rattus norvegicus [Sanai 2007]
- equilibrium kinetics of wild-type and mutant enzymes; Rattus norvegicus [Papari-Zareei 2006]
- kinetic mechanism, substrate binding mechanism of isozyme AKR1C2; Homo sapiens [Penning 2003]
- kinetic mechanism, substrate binding mechanism of isozyme AKR1C9, wild-type and mutant enzymes; Rattus norvegicus [Penning 2003]
- kinetic modeling of an enzymatic cycling reaction; Pseudomonas sp. [Ueda 2004a]
- kinetics; Rattus norvegicus [Heredia 2003, Uwai 2008]
- kinetics in absence and presence of co-solvents, overview; Comamonas testosteroni [Okochi 2006]
- kinetics of wild-type and mutant enzymes in presence or absence of CAPS and methylamine, overview; Comamonas testosteroni [Chang 2007]
- steady state kinetics, overview; Homo sapiens [Steckelbroeck 2004b]
- steady-state kinetics; Pseudomonas sp., Comamonas testosteroni, Pseudomonas aeruginosa [Ueda 2004b, Hwang 2005, Chen 2015]
- steady-state kinetics, and stopped-flow study, kinetics of enzyme mutants P185A, P185G, T188A, and T188S showing an increase in kcat, Ka drosterone and KiNAD and equal primary isotope effects of DV and D(V/K); Comamonas testosteroni [Hwang 2013]
- steady-state kinetics, ternary complex, sequential, kinetic mechanism of allopregnanolone synthesis with the cofactor binding before the steroid and leaving after it; Homo sapiens [Trauger 2002]
- steady-state, transient state kinetics, and kinetic isotope effects, kinetic analysis and mechanism, ordered bi-bi mechanism, detailed overview; Rattus norvegicus [Cooper 2007]
- values for various substrates and different isozymes; Rattus norvegicus [Ikeda 1984]
- 0.00007 mM for NADPH (pH 7.0, 25°C); Homo sapiens [Trauger 2002]
- 0.000082 mM for 5alpha-pregnan-3,20-dione (reduction); Rattus norvegicus [Campbell 1990]
- 0.0001 mM for 3alpha-adiol; Rattus norvegicus [Biswas 1997]
- 0.0001 mM for 5alpha-dihydrotestosterone; Homo sapiens [Biswas 1997]
- 0.0001 mM for androsterone; Homo sapiens, Rattus norvegicus [Biswas 1997]
- 0.00016 mM for 5beta-androstan-3,17-dione; Gallus gallus [Sugimoto 1990]
- 0.00023 mM for NADP+ (pH 7.0, 25°C); Homo sapiens [Trauger 2002]
- 0.00035-0.00049 mM for 5beta-androstan-3,17-dione (also in this range: 5beta-pregnan-3,20-dione, 5alpha-androstan-3,17-dione); Mus musculus [Hara 1988]
- 0.00044 mM for androsterone (pH 9.0, 25°C, recombinant His-tagged mutant S114A/Y155F); Comamonas testosteroni [Hwang 2005]
- 0.00051 mM for 5beta-dihydroprogesterone (pH 7.0, 37°C); Homo sapiens [Trauger 2002]
- 0.0006 mM for 5alpha-dihydroprogesterone (pH 7.0, 25°C, isozyme AKR1C2); Homo sapiens [Usami 2002]
- 0.00062-0.00065 mM for 5alpha-dihydrotestosterone; Canis lupus familiaris [Jacobi 1977]
- 0.00065 mM for 5alpha-androstane-3,17-dione (pH 7.0, 25, reduction reaction); Rattus norvegicus [Cooper 2007]
- 0.0007 mM for 5beta-dihydroprogesterone (pH 7.0, 25°C, isozyme AKR1C2); Homo sapiens [Usami 2002]
- 0.0007-0.00075 mM for 17beta-hydroxy-5beta-androstan-3-one (testis); Rattus norvegicus [Hastings 1981]
- 0.0007-0.00075 mM for 3-oxo-5beta-cholan-24-oic acid; Mus musculus [Hara 1988]
- 0.00071 mM for NADPH; Rattus norvegicus [Campbell 1990]
- 0.00084 mM for pregn-4-en-3,20-dione (pH 7.4, 37°C, recombinant wild-type enzyme); Homo sapiens [Zhang 2014]
- 0.00097 mM for NADPH; Mus musculus [Hara 1988]
- 0.0011 mM for 5alpha-dihydroprogesterone (pH 7.0, 25°C, isozyme AKR1C1); Homo sapiens [Usami 2002]
- 0.0012 mM for 5alpha-androstan-3,17-dione (wild type enzyme, in 0.1 M HEPES at pH 7.5); Comamonas testosteroni [Chang 2009]
- 0.0012 mM for 5alpha-androstan-3,17-dione (wild-type, pH 7.5, 25°C); Comamonas testosteroni [Chang 2010]
- 0.0012 mM for 5alpha-androstane-3,17-dione (wild-type, pH 7.5, 25°C); Comamonas testosteroni [Chang 2009]
- 0.0012 mM for 5beta-androstane-3,17-dione (wild-type, pH 7.5, 25°C); Comamonas testosteroni [Chang 2010]
- 0.0012 mM for 5beta-dihydroprogesterone (pH 7.0, 25°C, isozyme AKR1C1); Homo sapiens [Usami 2002]
- 0.0012-0.0017 mM for 17beta-hydroxy-5beta-androstan-3-one (also in this range: 17alpha,21-dihydroxy-5beta-pregnan-3,11,20-trione, acenaphthequinone); Mus musculus [Hara 1988]
- 0.0012-0.0017 mM for 17beta-hydroxy-5beta-androstan-3-one (also in this range: 5beta-dihydrotestosterone, rat epididymis); Rattus norvegicus [Hastings 1981]
- 0.0013 mM for 5alpha-dihydrotestosterone (recombinant enzyme in intact COS-1 cells); Homo sapiens [Yee 2006]
- 0.0014 mM for 3alpha-hydroxy-5alpha-pregnan-20-one (oxidation); Rattus norvegicus [Campbell 1990]
- 0.0015 mM for allopregnanolone (pH 7.0, 25°C); Homo sapiens [Trauger 2002]
- 0.0016 mM for 5beta-androstan-3,17-dione; Gallus gallus [Morikawa 1990]
- 0.0016 mM for NADP+; Rattus norvegicus [Campbell 1990]
- 0.0018 mM for 5alpha-dihydroprogesterone (pH 7.0, 25°C); Homo sapiens [Trauger 2002]
- 0.002-0.0024 mM for 17beta-hydroxy-5alpha-androstan-3-one; Mus musculus [Hara 1988]
- 0.002-0.0024 mM for 17beta-hydroxy-5alpha-androstan-3-one (also in this range: 3alpha,7alpha-dihydroxy-5beta-cholanoyl glycine); Eggerthella lenta [MacDonald 1977]
- 0.0021 mM for 5beta-androstane-3,17-dione (pH 7.4, 25°C, recombinant wild-type AKR1C17); Rattus norvegicus [Sanai 2007]
- 0.00213 mM for pregn-4-en-3,20-dione (pH 7.4, 37°C, recombinant mutant V54L); Homo sapiens [Zhang 2014]
- 0.00218 mM for 5alpha-dihydrotestosterone (pH 7.4, 37°C, recombinant wild-type enzyme); Homo sapiens [Zhang 2014]
- 0.0022 mM for 5alpha-androstan-3,17-dione (mutant N86A, pH 7.5, 25°C); Comamonas testosteroni [Chang 2010]
- 0.0022 mM for 5beta-androstane-3,17-dione (mutant N86A, pH 7.5, 25°C); Comamonas testosteroni [Chang 2010]
- 0.0024 mM for 5beta-pregnane-3,20-dione (pH 7.4, 25°C, recombinant wild-type AKR1C17); Rattus norvegicus [Sanai 2007]
- 0.0025 mM for oxidized 8-acetyl-2,3,5,6-tetrahydro-1H,4H-11-oxa-3a-azabenzo[de]anthracen-10-one (isozyme AKR1C3); Homo sapiens [Yee 2004]
- 0.0027 mM for (5beta,20R)-20-hydroxypregnan-3-one (pH 7.4, 25°C, recombinant wild-type AKR1C17); Rattus norvegicus [Sanai 2007]
- 0.0028 mM for testosterone; Rattus norvegicus [Biswas 1997]
- 0.003 mM for 9-(phenylcarbonyl)-2,3,6,7-tetrahydro-1H,5H,11H-pyrano[2,3-f]pyrido[3,2,1-ij]quinolin-11-one (recombinant enzyme in intact COS-1 cells); Homo sapiens [Yee 2006]
- 0.00305 mM for NAD+ (mutant D249S, pH 10.2, 25°C); Comamonas testosteroni [Hwang 2009]
- 0.0031 mM for 5alpha-androstan-3,17-dione (mutant enzyme S114A, in 0.1 M HEPES at pH 7.5); Comamonas testosteroni [Chang 2009]
- 0.0031 mM for 5alpha-androstane-3,17-dione (mutant S114A, pH 7.5, 25°C); Comamonas testosteroni [Chang 2009]
- 0.00315 mM for dihydrotestosterone (37°C, pH not specified in the publication); Rattus norvegicus [Guo 2017]
- 0.0033 mM for testosterone; Rattus norvegicus [Biswas 1997]
- 0.003415 mM for 5alpha-dihydrotestosterone (37°C, pH 7.2); Rattus norvegicus [Wu 2017]
- 0.0035 mM for androsterone (pH 7.4, 25°C, recombinant isozyme AKR1C2 and isozyme AKR1C4); Homo sapiens [Penning 2004]
- 0.0038 mM for NAD+ (wild type enzyme, in 0.1 M CAPS buffer, at pH 10.2, at 25°C); Comamonas testosteroni [Hwang 2009]
- 0.0038 mM for NAD+ (wild-type, pH 10.2, 25°C); Comamonas testosteroni [Hwang 2009]
- 0.004 mM for androstanedione (NADPH, detection spectrophotometrically); Homo sapiens [Lin 1997]
- 0.004 mM for Dehydrolithocholic acid (pH 7.4, 25°C, recombinant wild-type AKR1C17); Rattus norvegicus [Sanai 2007]
- 0.004 mM for NADH (wild type enzyme, in 0.1 M HEPES at pH 7.5); Comamonas testosteroni [Chang 2009]
- 0.004 mM for NADH (wild-type, pH 7.5, 25°C); Comamonas testosteroni [Chang 2009, Chang 2010]
- 0.0041 mM for androsterone (pH 7.0, 25, oxidation reaction); Rattus norvegicus [Cooper 2007]
- 0.005 mM for 3alpha-tetrahydroprogesterone; Homo sapiens [Chetyrkin 2001]
- 0.005 mM for 5alpha-androstan-3,17-dione (mutant Y155F, pH 7.5, 25°C); Comamonas testosteroni [Chang 2010]
- 0.005 mM for 5beta-androstane-3,17-dione (mutant Y155F, pH 7.5, 25°C); Comamonas testosteroni [Chang 2010]
- 0.005 mM for NAD+ (mutant enzyme D249S, in 0.1 M CAPS buffer, at pH 10.2, at 25°C); Comamonas testosteroni [Hwang 2009]
- 0.0051 mM for androsterone (pH 10.4, 25°C, recombinant wild-type enzyme); Comamonas testosteroni [Chang 2007]
- 0.0052-0.0059 mM for glycolithocholic acid; Mus musculus [Hara 1988]
- 0.0052-0.0059 mM for glycolithocholic acid (also in this range: 3alpha-hydroxy-5alpha-pregnan-20-one); Rattus norvegicus [Nimrod 1975]
- 0.0055 mM for androsterone (pH 9.0, 25°C, recombinant His-tagged wild-type); Comamonas testosteroni [Hwang 2005]
- 0.006 mM for 5alpha-dihydrotestosterone (NADP+, detection radiometrically); Homo sapiens [Lin 1997]
- 0.0061 mM for Fusidic acid; Comamonas testosteroni [Maser 2000]
- 0.0062 mM for Fusidic acid (pH 8.5, 37°C, with cofactor NAD+); Pseudomonas sp. [Ueda 2004b]
- 0.0065 mM for NADH (mutant S114A, pH 7.5, 25°C); Comamonas testosteroni [Chang 2009]
- 0.0065 mM for NADH (mutant enzyme S114A, in 0.1 M HEPES at pH 7.5); Comamonas testosteroni [Chang 2009]
- 0.007 mM for 5alpha-androstan-3,17-dione (mutant K159A, pH 7.5, 25°C); Comamonas testosteroni [Chang 2010]
- 0.007 mM for 5beta-androstane-3,17-dione (mutant K159A, pH 7.5, 25°C); Comamonas testosteroni [Chang 2010]
- 0.007 mM for androsterone (pH 9.0, 25°C, recombinant His-tagged mutant S114A); Comamonas testosteroni [Hwang 2005]
- 0.007-0.0083 mM for 5alpha-dihydrotestosterone; Rattus norvegicus [Penning 1985]
- 0.007-0.0083 mM for 5alpha-dihydrotestosterone (also in this range: 3alpha,12alpha-dihydroxy-5beta-cholanoyl glycine); Eggerthella lenta [MacDonald 1977]
- 0.007-0.0083 mM for 5alpha-dihydrotestosterone (also in this range: 3alpha-hydroxy-5alpha-androstan-17-one); Rattus norvegicus [Nimrod 1975]
- 0.007-0.0083 mM for 5alpha-dihydrotestosterone (also in this range: 3alpha-hydroxy-5beta-pregnan-17-one); Mus musculus [Hara 1988]
- 0.007-0.0083 mM for 5alpha-dihydrotestosterone (also in this range: androstanedione); Comamonas testosteroni [Skalhegg 1975]
- 0.009 mM for NAD+ (mutant D249K, pH 10.2, 25°C); Comamonas testosteroni [Hwang 2009]
- 0.009 mM for NAD+ (mutant enzyme D249K, in 0.1 M CAPS buffer, at pH 10.2, at 25°C); Comamonas testosteroni [Hwang 2009]
- 0.0095 mM for androsterone; Mus musculus [Hara 1988]
- 0.01 mM for NADH (mutant N86A, pH 7.5, 25°C); Comamonas testosteroni [Chang 2010]
- 0.01-0.025 mM for cholic acid; Pseudomonas putida [Uwajima 1979]
- 0.01-0.025 mM for cholic acid (3alpha-hydroxy-5beta-androstan-17-one, 3alpha,21-dihydroxy-5beta-pregnan-20-one, 5beta-androstan-3alpha,17beta-diol, 5alpha-androstan-3alpha,17beta-diol, NADP+); Mus musculus [Hara 1988]
- 0.01-0.025 mM for cholic acid (NAD+, 3alpha,7alpha,12alpha-trihydroxy-5beta-cholanoyl glycine); Eggerthella lenta [MacDonald 1977]
- 0.011 mM for NAD+; Pseudomonas putida [Adachi 1997]
- 0.012 mM for 5alpha-dihydrotestosterone; Homo sapiens [Chetyrkin 2001]
- 0.012 mM for testosterone (NADP+, detection radiometrically); Homo sapiens [Lin 1997]
- 0.0136 mM for deoxycholate; Pseudomonas putida [Adachi 1997]
- 0.015 mM for cholate; Pseudomonas putida [Adachi 1997]
- 0.016 mM for NAD+ (mutant D249A, pH 10.2, 25°C); Comamonas testosteroni [Hwang 2009]
- 0.016 mM for NAD+ (mutant enzyme D249A, in 0.1 M CAPS buffer, at pH 10.2, at 25°C); Comamonas testosteroni [Hwang 2009]
- 0.017 mM for (2Z)-2-(5-hydroxy-4,6-dimethyl-2-oxo-1,2-dihydro-3H-indol-3-ylidene)-N,N-di(prop-2-en-1-yl)hydrazinecarbothioamide (NADP+, detection spectrophotometrically); Homo sapiens [Lin 1997]
- 0.017 mM for benzenedihydrodiol (pH 7.4, 25°C, recombinant isozyme AKR1C4); Homo sapiens [Penning 2004]
- 0.018 mM for 5alpha-dihydrotestosterone (NADPH, detection radiometrically); Homo sapiens [Lin 1997]
- 0.018 mM for 5beta-Dihydrocortisol; Homo sapiens [Iyer 1992]

References:
[MacDonald 1977] MacDonald, I.A.; Mahony, D.E.; Jellet, J.F.; Meier, C.E. NAD-dependent 3alpha- and 12alpha-hydroxysteroid dehydrogenase activities from Eubacterium lentum ATCC no. 25559 (1977), Biochim. Biophys. Acta, 489, 466-476.
[Boutin 1986] Boutin, J.A.; Shikita, M.; Talalay, P. Rat liver microsomal 3alpha-hydroxysteroid dehydrogenase and dihydrodiol dehydrogenase: solubilization, separation and partial purification (1986), Biochem. Biophys. Res. Commun., 135, 795-801.
[Uwajima 1979] Uwajima, T.; Terada, O. Properties of crystalline 3alpha-hydroxysteroid dehydrogenase from Pseudomonas putida (1979), Agric. Biol. Chem., 43, 1521-1528.
[Penning 1985] Penning, T.M.; Sharp, R.B.; Krieger, N.R. Purification and properties of 3alpha-hydroxysteroid dehydrogenase from rat brain cytosol. Inhibition by nonsteroidal anti-inflammatory drugs and progestins (1985), J. Biol. Chem., 260, 15266-15272.
[Ikeda 1984] Ikeda, M.; Hattori, H.; Ikeda, N.; Hayakawa, S.; Ohmori, S. Purification and characterization of the multiple forms of 3alpha-hydroxysteroid dehydrogenase in rat liver cytosol (1984), Hoppe-Seyler's Z. Physiol. Chem., 365, 377-391.
[Hara 1988] Hara, A.; Inoue, Y.; Nakagawa, M.; Naganeo, F.; Sawada, H. Purification and characterization of NADP+-dependent 3alpha-hydroxysteroid dehydrogenase from mouse liver cytosol (1988), J. Biochem., 103, 1027-1034.
[Hastings 1981] Hastings, C.; Hansson, V. Kinetic properties of the soluble 3alpha-hydroxysteroid dehydrogenase from rat testis and epididymis (1981), J. Steroid Biochem., 14, 705-711.
[Jacobi 1977] Jacobi, G.H.; Moore, R.J.; Wilson, J.D. Characterization of the 3alpha-hydroxysteroid dehydrogenase of dog prostate (1977), J. Steroid Biochem., 8, 719-723.
[Nimrod 1975] Nimrod, A.; Lamprecht, S.A.; Lindner, H.R. Separation and characterization of two 3-hydroxysteroid oxidoreductases from the soluble fraction of rat ovarian cells (1975), J. Steroid Biochem., 6, 1205-1209.
[Skalhegg 1975] Skalhegg, B.A. 3alpha-Hydroxysteroid dehydrogenase from Pseudomonas testosteroni: kinetic properties with NAD and its thionicotinamide analogue (1975), Eur. J. Biochem., 50, 603-609.
[Biswas 1997] Biswas, M.G.; Russel, D.W. Expression cloning and characterization of oxidative 17beta- and 3alpha-hydroxysteroid dehydrogenase from rat and human prostate (1997), J. Biol. Chem., 272, 15959-15966.
[Chetyrkin 2001] Chetyrkin, S.V.; Belyaeva, O.V.; Gough, W.H.; Kedishvili, N.Y. Characterization of a novel type of human microsomal 3alpha-hydroxysteroid dehydrogenase (2001), J. Biol. Chem., 276, 22278-22286.
[Campbell 1990] Campbell, J.S.; Karavolas, H.J. Purification of the NADPH:5alpha-dihydroxyprogesterone 3alpha-hydroxysteroid oxidoreductase from female rat pituitary cytosol (1990), J. Steroid Biochem. Mol. Biol., 37, 215-222.
[Iyer 1992] Iyer, R.B.; Binstock, J.M.; Schwartz, I.S.; Gordon, G.G.; Weinstein, B.I.; Southern, A.L. Purification and properties of human hepatic 3alpha-hydroxysteroid dehydrogenase (1992), J. Steroid Biochem. Mol. Biol., 43, 343-349.
[Maser 2000] Maser, E.; Mobus, E.; Xiong, G. Functional expression, purification, and characterization of 3alpha-hydroxysteroid dehydrogenase/Carbonyl reductase from Comamonas testosteroni (2000), Biochem. Biophys. Res. Commun., 272, 622-628.
[Lin 1997] Lin, H.K.; Jez, J.M.; Schlegel, B.P.; Peehl, D.M.; Pachter, J.A.; Penning, T.M. Expression and characterization of recombinant type 2: 3alpha-hydroxysteroid dehydrogenase (HSD) from human prostate: demonstration of bifunctional 3alpha/17beta-HSD activity and cellular distribution (1997), Mol. Endocrinol., 11, 1971-1984.
[Adachi 1997] Adachi, O.; Toyama, H.; Matsushita, K. Purification and properties of 3alpha-hydroxysteroid dehydrogenase from Pseudomonas putida (1997), Biosci. Biotechnol. Biochem., 61, 131-137.
[Nanjo 1992] Nanjo, H.; Terada, T.; Umemura, T.; Nishinaka, T.; Mizoguchi, T.; Nishihara, T. Characterization of bovine liver cytosolic 3alpha-hydroxysteroid dehydrogenase and its aldo-keto reductase activity (1992), Int. J. Biochem., 24, 815-820.
[Jin 2001] Jin, Y.; Stayrook, S.E.; Albert, J.H.; Palackal, N.T.; Penning, T.M.; Lewis, M. Crystal structure of human type III 3alpha-hydroxysteroid dehydrogenase/bile acid binding protein complexed with NADP(+) and ursodeoxycholate (2001), Biochemistry, 40, 10161-10168.
[Sugimoto 1990] Sugimoto, Y.; Ohta, Y.; Morikawa, T.; Yamashita, T.; Yoshida, M.; Tamaoki, B. In vitro metabolism of testosterone on hepatic tissue of chicken (Gallus domesticus) (1990), J. Steroid Biochem., 35, 271-279.
[Stolz 1987] Stolz, A.; Takikawa, H.; Sugiyama, Y.; Kuhlenkamp, J.; Kaplowitz, N. 3alpha-hydroxysteroid dehydrogenase activity of the Y'bile acid binders in rat liver cytosol. Identification, kinetics, and physiologic significance (1987), J. Clin. Invest., 79, 427-434.
[Bertics 1984] Bertics, P.J.; Edman, C.F.; Karavolas, H.J. Potent inhibition of the hypothalamic progesterone 5alpha-reductase by a 5alpha-dihydroprogesterone analog (1984), J. Biol. Chem., 259, 107-111.
[Stuhlemmer 1996] Stuhlemmer, U.; Kreis, W. Cardenolide formation and activity of pregnane-modifying enzymes in cell suspension cultures, shoot cultures and leaves of Digitalis lanata (1996), Plant Physiol. Biochem., 34, 85-91.
[Morikawa 1990] Morikawa, T.; Tamaoki, B. Purification and characterization of 3alpha-hydroxysteroid dehydrogenase from chicken hepatic cytosol (1990), J. Steroid Biochem. Mol. Biol., 37, 569-574.
[Ueda 2004a] Ueda, S.; Oda, M.; Imamura, S.; Ohnishi, M. Kinetic study of the enzymatic cycling reaction conducted with 3alpha-hydroxysteroid dehydrogenase in the presence of excessive thio-NAD+ and NADH (2004), Anal. Biochem., 332, 84-89.
[Trauger 2002] Trauger, J.W.; Jiang, A.; Stearns, B.A.; LoGrasso, P.V. Kinetics of allopregnanolone formation catalyzed by human 3alpha-hydroxysteroid dehydrogenase type III (AKR1C2) (2002), Biochemistry, 41, 13451-13459.
[Usami 2002] Usami, N.; Yamamoto, T.; Shintani, S.; Ishikura, S.; Higaki, Y.; Katagiri, Y.; Hara, A. Substrate specificity of human 3(20)alpha-hydroxysteroid dehydrogenase for neurosteroids and its inhibition by benzodiazepines (2002), Biol. Pharm. Bull., 25, 441-445.
[Jin 2003] Jin, Y.; Cooper, W.C.; Penning, T.M. Examination of the differences in structure-function of human and rat 3alpha-hydroxysteroid dehydrogenase (2003), Chem. Biol. Interact., 143-144, 383-392.
[Heredia 2003] Heredia, V.V.; Kruger, R.G.; Penning, T.M. Steroid-binding site residues dictate optimal substrate positioning in rat 3alpha-hydroxysteroid dehydrogenase (3alpha-HSD or AKR1C9) (2003), Chem. Biol. Interact., 143-144, 393-400.
[Rizner 2003] Rizner, T.L.; Lin, H.K.; Peehl, D.M.; Steckelbroeck, S.; Bauman, D.R.; Penning, T.M. Human type 3 3alpha-hydroxysteroid dehydrogenase (aldo-keto reductase 1C2) and androgen metabolism in prostate cells (2003), Endocrinology, 144, 2922-2932.
[Yee 2004] Yee, D.J.; Balsanek, V.; Sames, D. New tools for molecular imaging of redox metabolism: development of a fluorogenic probe for 3a-hydroxysteroid dehydrogenases (2004), J. Am. Chem. Soc., 126, 2282-2283.
[Steckelbroeck 2004a] Steckelbroeck, S.; Jin, Y.; Gopishetty, S.; Oyesanmi, B.; Penning, T.M. Human cytosolic 3alpha-hydroxysteroid dehydrogenases of the aldo-keto reductase superfamily display significant 3beta-hydroxysteroid dehydrogenase activity: implications for steroid hormone metabolism and action (2004), J. Biol. Chem., 279, 10784-10795.
[Ueda 2004b] Ueda, S.; Oda, M.; Imamura, S.; Ohnishi, M. Steady-state kinetic properties of 3alpha-hydroxysteroid dehydrogenase from Pseudomonas sp. B-0831: Steroid substrate specificity and nucleotide cofactor dependency (2004), J. Biol. Macromol., 4, 23-28.
[Penning 2003] Penning, T.M.; Jin, Y.; Heredia, V.V.; Lewis, M. Structure-function relationships in 3alpha-hydroxysteroid dehydrogenases: a comparison of the rat and human isoforms (2003), J. Steroid Biochem. Mol. Biol., 85, 247-255.
[Penning 2004] Penning, T.M.; Jin, Y.; Steckelbroeck, S.; Lanisnik Rizner, T.; Lewis, M. Structure-function of human 3alpha-hydroxysteroid dehydrogenases: genes and proteins (2004), Mol. Cell. Endocrinol., 215, 63-72.
[Steckelbroeck 2004b] Steckelbroeck, S.; Jin, Y.; Oyesanmi, B.; Kloosterboer, H.J.; Penning, T.M. Tibolone is metabolized by the 3alpha/3beta-hydroxysteroid dehydrogenase activities of the four human isozymes of the aldo-keto reductase 1C subfamily: Inversion of stereospecificity with a DELTA5(10)-3-ketosteroid (2004), Mol. Pharmacol., 66, 1702-1711.
[Hwang 2005] Hwang, C.; Chang, Y.; Hsu, C.; Hsu, H.; Li, C.; Pon, H. Mechanistic roles of Ser-114, Tyr-155, and Lys-159 in 3alpha-hydroxysteroid dehydrogenase/carbonyl reductase from Comamonas testosteroni (2005), J. Biol. Chem., 280, 3522-3528.
[Papari-Zareei 2006] Papari-Zareei, M.; Brandmaier, A.; Auchus, R.J. Arginine 276 controls the directional preference of AKR1C9 (rat liver 3alpha-hydroxysteroid dehydrogenase) in human embryonic kidney 293 cells (2006), Endocrinology, 147, 1591-1597.
[Okochi 2006] Okochi, M.; Nakagawa, I.; Kobayashi, T.; Hayashi, S.; Furusaki, S.; Honda, H. Enhanced activity of 3alpha-hydroxysteroid dehydrogenase by addition of the co-solvent 1-butyl-3-methylimidazolium (l)-lactate in aqueous phase of biphasic systems for reductive production of steroids (2006), J. Biotechnol., 128, 376-382.
[Steckelbroeck 2006] Steckelbroeck, S.; Oyesanmi, B.; Jin, Y.; Lee, S.H.; Kloosterboer, H.J.; Penning, T.M. Tibolone metabolism in human liver is catalyzed by 3alpha/3beta-hydroxysteroid dehydrogenase activities of the four isoforms of the aldo-keto reductase (AKR)1C subfamily (2006), J. Pharmacol. Exp. Ther., 316, 1300-1309.
[Yee 2006] Yee, D.J.; Balsanek, V.; Bauman, D.R.; Penning, T.M.; Sames, D. Fluorogenic metabolic probes for direct activity readout of redox enzymes: Selective measurement of human AKR1C2 in living cells (2006), Proc. Natl. Acad. Sci. USA, 103, 13304-13309.
[Sanai 2007] Sanai, M.; Endo, S.; Matsunaga, T.; Ishikura, S.; Tajima, K.; El-Kabbani, O.; Hara, A. Rat NAD+-dependent 3alpha-hydroxysteroid dehydrogenase (AKR1C17): a member of the aldo-keto reductase family highly expressed in kidney cytosol (2007), Arch. Biochem. Biophys., 464, 122-129.
[Uwai 2008] Uwai, K.; Konno, N.; Yasuta, Y.; Takeshita, M. Electronic effects of para-substitution on acetophenones in the reaction of rat liver 3alpha-hydroxysteroid dehydrogenase (2008), Bioorg. Med. Chem., 16, 1084-1089.
[Cooper 2007] Cooper, W.C.; Jin, Y.; Penning, T.M. Elucidation of a complete kinetic mechanism for a mammalian hydroxysteroid dehydrogenase (HSD) and identification of all enzyme forms on the reaction coordinate: the example of rat liver 3alpha-HSD (AKR1C9) (2007), J. Biol. Chem., 282, 33484-33493.
[Chang 2007] Chang, Y.H.; Chuang, L.Y.; Hwang, C.C. Mechanism of proton transfer in the 3alpha-hydroxysteroid dehydrogenase/carbonyl reductase from Comamonas testosteroni (2007), J. Biol. Chem., 282, 34306-34314.
[Hwang 2009] Hwang, C.C.; Hsu, C.N.; Huang, T.J.; Chiou, S.J.; Hong, Y.R. Interactions across the interface contribute the stability of homodimeric 3alpha-hydroxysteroid dehydrogenase/carbonyl reductase (2009), Arch. Biochem. Biophys., 490, 36-41.
[Chang 2009] Chang, Y.H.; Huang, T.J.; Chuang, L.Y.; Hwang, C.C. Role of S114 in the NADH-induced conformational change and catalysis of 3alpha-hydroxysteroid dehydrogenase/carbonyl reductase from Comamonas testosteroni (2009), Biochim. Biophys. Acta, 1794, 1459-1466.
[Chang 2010] Chang, Y.H.; Wang, C.Z.; Chiu, C.C.; Chuang, L.Y.; Hwang, C.C. Contributions of active site residues to cofactor binding and catalysis of 3alpha-hydroxysteroid dehydrogenase/carbonyl reductase (2010), Biochim. Biophys. Acta, 1804, 235-241.
[Zhang 2014] Zhang, B.; Zhu, D.; Hu, X.; Zhou, M.; Shang, P.; Lin, S. Human 3-alpha hydroxysteroid dehydrogenase type 3 (3alpha-HSD3): The V54L mutation restricting the steroid alternative binding and enhancing the 20alpha-HSD activity (2014), J. Steroid Biochem. Mol. Biol., 141, 135-143.
[Hwang 2013] Hwang, C.C.; Chang, Y.H.; Lee, H.J.; Wang, T.P.; Su, Y.M.; Chen, H.W.; Liang, P.H. The catalytic roles of P185 and T188 and substrate-binding loop flexibility in 3alpha-hydroxysteroid dehydrogenase/carbonyl reductase from Comamonas testosteroni (2013), PLoS ONE, 8, e63594.
[Chen 2015] Chen, J.; Gao, X.; Hong, L.; Ma, L.; Li, Y. Expression, purification and functional characterization of a novel 3alpha-hydroxysteroid dehydrogenase from Pseudomonas aeruginosa (2015), Protein Expr. Purif., 115, 102-108.
[Wu 2017] Wu, Y.; Li, L.; Zhou, S.; Shen, Q.; Lin, H.; Zhu, Q.; Sun, J.; Ge, R.S. Apigenin inhibits rat neurosteroidogenic 5alpha-reductase 1 and 3alpha-hydroxysteroid dehydrogenase (2017), Neurochem. Int., 110, 84-90 .
[Guo 2017] Guo, J.; Li, L.; Zhou, S.; Su, Y.; Li, X.; Sun, J.; Ge, R.S. Butylated hydroxyanisole alters rat 5alpha-reductase and 3alpha-hydroxysteroid dehydrogenase Implications for influences of neurosteroidogenesis (2017), Neurosci. Lett., 653, 132-138 .